ABC-type Zn2+ transporter
EC 7.2.2.20
Class: Translocases > Catalysing the translocation of inorganic cations > Linked to the hydrolysis of a nucleoside triphosphate
Systematic name: ATP phosphohydrolase (ABC-type, Zn2+-importing)
Also called: Zn2+-transporting ATPase; Zn2+ ABC transporter; znuABC (gene names)

Reaction
ATP + H2O + Zn2+-[zinc-binding protein][side 1] = ADP + phosphate + Zn2+[side 2] + [zinc-binding protein][side 1]

Substrates
ATP; H2O; Zn2+-[zinc-binding protein][side 1]

Products
ADP; phosphate; Zn2+[side 2]; [zinc-binding protein][side 1]

Comment
ABC-type (ATP-binding cassette-type) transporter, characterized by the presence of two similar ATP-binding domains/proteins and two integral membrane domains/proteins. A bacterial enzyme that interacts with an extracytoplasmic substrate binding protein and mediates the high-affinity import of Zn2+.

Orthologs
zinc transport system ATP-binding protein (znuC, K09817): E. coli znuC

History
EC 7.2.2.20 created 2019

References
Patzer SI and Hantke K. The ZnuABC high-affinity zinc uptake system and its regulator Zur in Escherichia coli. Mol Microbiol 28:1199-210 (1998) PMID:9680209
Hantke K. Bacterial zinc uptake and regulators. Curr Opin Microbiol 8:196-202 (2005) PMID:15802252
